Automatic matches of the figure's words to Homo sapiens gene names (unchecked): USP30, USP15, RING1, PGAM5, PINK1

Caption: PINK1-Parkin signalling. Under healthy conditions, PINK1 is imported to the mitochondria via a multisubunit complex, including TOM40 on the outer mitochondrial membrane (OMM) and TIM23 in the inner mitochondrial membrane (IMM). Upon entry, PINK1 is sequentially cleaved by proteases MPP and PARL between residues 103 and 104. The resulting C-terminal fragment is rapidly degraded via the N-end rule pathway (inset A). Upon mitochondrial depolarization (e.g. induced by uncouplers), mitochondrial import and cleavage by PARL is inhibited, resulting in PINK1 stabilization and accumulation at the OMM, which in turn leads to PINK1 autophosphorylation and activation (inset B). Parkin exists in an inactive state mediated by multiple autoinhibitory surface interactions. Upon activation, PINK1 phosphorylates Parkin at Ser65 within its Ubl domain and ubiquitin at Ser65. Phosphorylation of Parkin Ubl Ser65 and binding of ubiquitin Ser65 confers maximal activation of Parkin E3 ubiquitin ligase activity. Multiple Parkin substrates have been identified, implicating its role in distinct mitochondrial signalling processes, although only a few substrates have been characterized in detail. Parkin-dependent ubiquitylated OMM substrates interact with ubiquitin binding domain-containing proteins (UBD) e.g. p62 that stimulate recruitment of autophagy machinery to induce mitophagy. Targeting of mitochondrial GTPases Miro1 and Mfn1/2 may influence mitochondrial transport and dynamics, respectively. The negative regulators of this pathway remain largely unknown, although recent work has suggested roles for USP15 and USP30 as deubiquitylases.
Paper: PINK1 and Parkin – mitochondrial interplay between phosphorylation and ubiquitylation in Parkinson's disease. Agne Kazlauskaite, et al. FEBS J. 2015 Jan;282(2):215-223. PMC4368378, F1
Pathway figure: PINK1-Parkin signalling
